Organism: Mus musculus

Receptors in cell-cell communication lists:
Tlr2 (Toll-like receptor 2): listed by Baccin 2020, Cain 2020, ConnectomeDB2025, LIANA mouse consensus; inferred from the human pair; ecm ligand; curators' verdict: correct; PMID 11724772
Sirpa (Tyrosine-protein phosphatase non-receptor type substrate 1): listed by CellTalkDB, ConnectomeDB2025; inferred from the human pair; PMID 18420961, 14531999
Cd93 (Complement component C1q receptor): listed by Baccin 2020; ecm ligand; curators' verdict: correct; PMID 9476117
Ckap4 (Cytoskeleton-associated protein 4): listed by ConnectomeDB2025; inferred from the human pair; PMID 16556726
Lrp1 (Prolow-density lipoprotein receptor-related protein 1): listed by ConnectomeDB2025; inferred from the human pair; PMID 14531999
Ly96 (Lymphocyte antigen 96): listed by ConnectomeDB2025; inferred from the human pair; PMID 16754682
Tlr4 (Toll-like receptor 4): listed by ConnectomeDB2025; inferred from the human pair; PMID 16754682

Ligand: Sftpa1
Protein name: Pulmonary surfactant-associated protein A